EC 6.1.1.2: tryptophan-tRNA ligase (BRENDA) (part 5 of 6)
Reaction: ATP + L-tryptophan + tRNATrp = AMP + diphosphate + L-tryptophyl-tRNATrp

Protein in Acidithiobacillus ferrooxidans: gene trpS [Zuniga 2002]
Natural substrates and products in Acidithiobacillus ferrooxidans: ATP + L-tryptophan + tRNATrp -> AMP + diphosphate + L-tryptophan-tRNATrp [Zuniga 2002]
Cofactors in Acidithiobacillus ferrooxidans: ATP [Zuniga 2002]
KM in Acidithiobacillus ferrooxidans: 0.00031 mM for tRNATrp (recombinant wild-type) [Zuniga 2002]; 0.0015 mM for L-tryptophan (recombinant wild-type) [Zuniga 2002]; 0.0019 mM for L-tryptophan (recombinant truncated mutant) [Zuniga 2002]; 0.002 mM for tRNATrp (recombinant truncated mutant) [Zuniga 2002]; 0.129 mM for ATP (recombinant wild-type) [Zuniga 2002]; 0.252 mM for ATP (recombinant truncated mutant) [Zuniga 2002]
kcat in Acidithiobacillus ferrooxidans: 2.22 s-1 for tRNATrp (recombinant truncated mutant) [Zuniga 2002]; 2.94 s-1 for tRNATrp (recombinant truncated mutant) [Zuniga 2002]; 3-6 s-1 for tRNATrp (recombinant wild-type) [Zuniga 2002]; 3.17 s-1 for tRNATrp (recombinant wild-type) [Zuniga 2002]; 13.6 s-1 for L-tryptophan (recombinant truncated mutant) [Zuniga 2002]; 24.5 s-1 for L-tryptophan (recombinant wild-type) [Zuniga 2002]
Cloning in Acidithiobacillus ferrooxidans: DNA sequence analysis, expression of wild-type enzyme and a mutant enzyme, truncated in the CP2 domain, in Escherichia coli DH5alpha as fusion proteins with glutathione S-transferase [Zuniga 2002]
Names used in Acidithiobacillus ferrooxidans: TrpRS [Zuniga 2002]; Tryptophanyl-tRNA synthase [Zuniga 2002]

Protein in Danio rerio: wars (Q6PBS3) [Nakamoto 2016]
Natural substrates and products in Danio rerio: ATP + L-tryptophan + tRNATrp -> AMP + diphosphate + L-tryptophyl-tRNATrp [Nakamoto 2016]
Cofactors in Danio rerio: ATP [Nakamoto 2016]
Metals and ions in Danio rerio: Mg2+ (required) [Nakamoto 2016]
Function in Danio rerio: tryptophanyl-tRNA synthetase (TrpRS) exists in two forms: a full-length TrpRS and a mini TrpRS. Both human and bovine mini TrpRSs inhibit VEGF-induced endothelial migration, whereas zebrafish mini TrpRS and Arabidopsis thaliana wild-type TrpRS do not. The zebrafish full-length TrpRS has no effect on VEGF-stimulated HUVEC chemotaxis [Nakamoto 2016]; physiological function (aminoacyl-tRNA synthetases catalyze the first step of protein synthesis, which comprises the aminoacylation of their cognate tRNAs. Noncanonical functions distinct from aminoacylation are reported) [Nakamoto 2016]
Variants in Danio rerio: H445E (site-directed mutagenesis, the zebrafish mini mutant TrpRS interacts with VE-cadherin significantly as does human mini wild-type TrpRS, while the zebrafish wild-type enzyme does not) [Nakamoto 2016]; zebrafish mini TrpRS lacks the first 42 amino acids [Nakamoto 2016]; Q107K (site-directed mutagenesis, the zebrafish mini mutant TrpRS interacts with VE-cadherin significantly as does human mini wild-type TrpRS, while the zebrafish wild-type enzyme does not) [Nakamoto 2016]; Q146K (site-directed mutagenesis, the zebrafish mini mutant TrpRS interacts with VE-cadherin significantly as does human mini wild-type TrpRS, while the zebrafish wild-type enzyme does not) [Nakamoto 2016]; Q411K (site-directed mutagenesis, the zebrafish mini mutant TrpRS interacts with VE-cadherin significantly as does human mini wild-type TrpRS, while the zebrafish wild-type enzyme does not) [Nakamoto 2016]
pH optimum in Danio rerio: 7.5 (aminoacylation assay at) [Nakamoto 2016]
Temperature optimum in Danio rerio: 37 °C (in vivo assay at) [Nakamoto 2016]
Cloning in Danio rerio: recombinant expression of wild-type and mutant enzymes in Escherichia coli [Nakamoto 2016]
Purification in Danio rerio: recombinant wild-type and mutant enzymes from Escherichia coli [Nakamoto 2016]
Names used in Danio rerio: TrpRS [Nakamoto 2016]; Tryptophanyl-tRNA synthetase [Nakamoto 2016]

Protein in Plasmodium falciparum: studied in [Koh 2013]; Q8IDW3 [Khan 2013]
Natural substrates and products in Plasmodium falciparum: ATP + L-tryptophan + tRNATrp -> AMP + diphosphate + L-tryptophyl-tRNATrp [Koh 2013, Khan 2013]
Cofactors in Plasmodium falciparum: ATP [Koh 2013, Khan 2013]
Localisation in Plasmodium falciparum: cytoplasm [Koh 2013, Khan 2013]
Subunits in Plasmodium falciparum: homodimer (2 * 73000, SDS-PAGE) [Khan 2013]
Molecular weight in Plasmodium falciparum: 73000 Da (2 * 73000, SDS-PAGE) [Khan 2013]; 140000 Da (gel filtration) [Khan 2013]
Crystal structure in Plasmodium falciparum: ligand-free state and tryptophanyl-adenylate-bound state, sitting drop vapor diffusion method, using 0.2 M sodium citrate and 20% (w/v) PEG 3350 [Koh 2013]; in complex with L-tryptophan, hanging drop vapor diffusion method, using 0.03 M Na-NO3+ (0.03 M ammonium sulfate, 0.3 M Na2HPO4), 0.1 M bicin pH 8.5, 12.5% (w/v) 2-methyl-2,4-pentanediol, 12.5% (w/v) PEG 1000, 12.5% (w/v) PEG 3350, at 20°C [Khan 2013]
Cloning in Plasmodium falciparum: expressed in Escherichia coli B834 cells [Khan 2013]
Purification in Plasmodium falciparum: Ni-NTA affinity column chromatography and Superdex 75 gel filtration [Koh 2013]; heparin column chromatography and Superdex 200 gel filtration [Khan 2013]
Names used in Plasmodium falciparum: TrpRS [Koh 2013]; Tryptophanyl-tRNA synthetase [Koh 2013, Khan 2013]; WRS [Khan 2013]

Protein in Drosophila melanogaster: TrpRS (Q9U4Y0), TrpRS (Q9U4Y1) (TrpRS (Q9U4Y0): single copy gene; TrpRS (Q9U4Y1): single copy gene) [Seshaiah 1999]
Natural substrates and products in Drosophila melanogaster: ATP + L-tryptophan + tRNATrp -> AMP + diphosphate + L-tryptophan-tRNATrp (enzyme is required for embryonic survival, and is essential for viability of the fly) [Seshaiah 1999]
Substrates and products in Drosophila melanogaster: ATP + L-tryptophan + tRNATrp -> AMP + diphosphate + L-tryptophan-tRNATrp (wild-type and recombinant enzyme are specific for tRNATrp) [Seshaiah 1999]
Cofactors in Drosophila melanogaster: ATP [Seshaiah 1999]
Source tissue in Drosophila melanogaster: embryo [Seshaiah 1999]; larva [Seshaiah 1999]; enzyme-deficiency is lethal, accumulation pattern after treatment with interferons alpha, beta, and gamma [Seshaiah 1999]; salivary gland (embryonic, developing) [Seshaiah 1999]
pH optimum in Drosophila melanogaster: 8 (assay at) [Seshaiah 1999]
Temperature optimum in Drosophila melanogaster: 30 °C (assay at) [Seshaiah 1999]
Cloning in Drosophila melanogaster: the house-keeping gene maps to the cytological position 85D and is therefore termed WRS-85D, expression is dependent on the homeotic gene Sex combs reduced, i.e. Scr, ectopic expression of Scr results in expression of WRS-85D in new locations, recombinant expression in Escherichia coli strain BL21(DE3) as His-tagged enzyme [Seshaiah 1999]
Purification in Drosophila melanogaster: recombinant His-tagged enzyme form Escherichia coli strain BL21(DE3) [Seshaiah 1999]
Names used in Drosophila melanogaster: TrpRS [Seshaiah 1999]; Tryptophanyl-tRNA synthase [Seshaiah 1999]

Protein in Cryptosporidium parvum: Q5CYP8 (contains a single TrpRS gene) [Merritt 2011]
Natural substrates and products in Cryptosporidium parvum: ATP + L-tryptophan + tRNATrp -> AMP + diphosphate + L-tryptophyl-tRNATrp [Merritt 2011]
Substrates and products in Cryptosporidium parvum: ATP + L-tryptophan + tRNATrp -> AMP + diphosphate + L-tryptophyl-tRNATrp (N-terminally truncated Cryptosporidium parvum TrpRS is able to charge Escherichia coli tRNATrp with 3H-labeled tryptophan. The N-terminal extension domain is not required for activity) [Merritt 2011]
Cofactors in Cryptosporidium parvum: ATP (ATP-binding motif KMSAS) [Merritt 2011]
Metals and ions in Cryptosporidium parvum: Mg2+ (required) [Merritt 2011]
Variants in Cryptosporidium parvum: Cryptosporidium parvum TrpRS remains fully active in charging tRNATrp after truncation of the N-terminal extra domain [Merritt 2011]
Subunits in Cryptosporidium parvum: amino acid sequence and structure comparisons of Entamoeba histolytica, Trypanosoma brucei, and Cryptosporidium parvum, overview [Merritt 2011]
pH optimum in Cryptosporidium parvum: 7 (assay at) [Merritt 2011]
Temperature optimum in Cryptosporidium parvum: 22 °C (assay at room temperature) [Merritt 2011]
Crystal structure in Cryptosporidium parvum: active, truncated TrpRS lacking the N-terminal domain, sitting drop vapor diffusion at room temperature, 0.00015 ml of 24.7-32.1 mg/ml protein in 0.5 M NaCl, 25 mM HEPES, pH 7.5, 5% glycerol, and 0.025% Na-azide plus 10 mM ATP, 1 mM TCEP, 10 mM MgCl2, 2 mM L-tryptophan, is mixed with 0.00015 ml of reservoir solution containing 0.2 M MgCl2, 0.1 M Bis-Tris, pH 6.2, and 28% w/v PEG 3350, X-ray diffraction structure determination and analysis at 2.4 A resolution [Merritt 2011]
Cloning in Cryptosporidium parvum: the single TrpRS gene codes for an N-terminal domain of uncertain function in addition to the conserved core TrpRS domains [Merritt 2011]
Names used in Cryptosporidium parvum: TrpRS is a class I aminoacyl-tRNA synthetase characterized by a Rossmann-fold catalytic domain whose active site is recognizable by the presence of two conserved sequence motifs with consensus sequences HIGH and KMSKS [Merritt 2011]; TrpRS [Merritt 2011]; Tryptophanyl-tRNA synthetase [Merritt 2011]

Protein in Arabidopsis thaliana: At3g04600 (Q9SR15) [Nakamoto 2016]
Natural substrates and products in Arabidopsis thaliana: ATP + L-tryptophan + tRNATrp -> AMP + diphosphate + L-tryptophyl-tRNATrp [Nakamoto 2016]
Cofactors in Arabidopsis thaliana: ATP [Nakamoto 2016]
Metals and ions in Arabidopsis thaliana: Mg2+ (required) [Nakamoto 2016]
Function in Arabidopsis thaliana: physiological function (aminoacyl-tRNA synthetases catalyze the first step of protein synthesis, which comprises the aminoacylation of their cognate tRNAs. Noncanonical functions distinct from aminoacylation are reported. Arabidopsis thaliana TrpRS does inhibit VEGF-induced endothelial migration) [Nakamoto 2016]
Localisation in Arabidopsis thaliana: cytoplasm [Nakamoto 2016]
Variants in Arabidopsis thaliana: full-legnth Arabidopsis thaliana TrpRS lacks the N-terminal domain compared to enzymes from mammls and Danio rerio [Nakamoto 2016]
pH optimum in Arabidopsis thaliana: 7.5 (aminoacylation assay at) [Nakamoto 2016]
Temperature optimum in Arabidopsis thaliana: 37 °C (in vivo assay at) [Nakamoto 2016]
Cloning in Arabidopsis thaliana: recombinant expression of wild-type enzyme in Escherichia coli [Nakamoto 2016]
Purification in Arabidopsis thaliana: recombinant wild-type enzyme from Escherichia coli [Nakamoto 2016]
Names used in Arabidopsis thaliana: TrpRS [Nakamoto 2016]; Tryptophanyl-tRNA synthetase [Nakamoto 2016]

Protein in Staphylococcus aureus: purified enzyme [Brown 2002]
Natural substrates and products in Staphylococcus aureus: ATP + L-tryptophan + tRNATrp -> AMP + diphosphate + L-tryptophan-tRNATrp (activity and fidelity are essential for viability) [Brown 2002]
Substrates and products in Staphylococcus aureus: ATP + L-tryptophan + tRNATrp -> AMP + diphosphate + L-tryptophan-tRNATrp [Brown 2002]
Cofactors in Staphylococcus aureus: ATP [Brown 2002]
Inhibitors (-) in Staphylococcus aureus: chuangximycin aldehyde (strong inhibition) [Brown 2002]; chuangximycin lactone [Brown 2002]; chuangximycin nitrile [Brown 2002]; chuangxinmycin (CAS: 63339-68-4, natural product, first isolated from Actinoplanes tsinanensis, potent and selective inhibition of the aminoacylation) [Brown 2002]; indolmycin [Brown 2002]; no inhibition by chuangximycin methyl ester, hydroxamic acid, amide, hydroxymethyl or tetrazole analogue [Brown 2002]
Application in Staphylococcus aureus: medicine (enzyme is the target for antibacterial activity of chuangximycin and chuangximycin lactone) [Brown 2002]
Names used in Staphylococcus aureus: tryptophanyl tRNA synthase [Brown 2002]

Protein in Giardia intestinalis: studied in [Arakaki 2010]
Natural substrates and products in Giardia intestinalis: ATP + L-tryptophan + tRNATrp -> AMP + diphosphate + L-tryptophyl-tRNATrp [Arakaki 2010]
Substrates and products in Giardia intestinalis: ATP + L-tryptophan + tRNATrp -> AMP + diphosphate + L-tryptophyl-tRNATrp (the active site is located in a deep, long pocket within the catalytic domain, and is surrounded by several conserved features) [Arakaki 2010]; modeling of probable tRNA binding, overview [Arakaki 2010]
Cofactors in Giardia intestinalis: ATP (the ATP-binding site, a loop formed by the residues 311-315 of the KMSAS motif, is sandwiched by the characteristic class I HIGH motif, residues 84-87, and by residues 272-275 of a GIEQ motif that is weakly conserved among TrpRS sequences) [Arakaki 2010]
Metals and ions in Giardia intestinalis: Mg2+ (required) [Arakaki 2010]
Function in Giardia intestinalis: evolution (the activation reaction mechanism of TrpRS from the basal eukaryote Gardia lamblia differs from that of higher eukaryotes, overview. The N-terminus of the class I aminoacyl-tRNA synthetase from Gardia lamblia forms a 16-residue alpha-helix. This helix replaces a beta-hairpin that is required by human TrpRS for normal activity and infers to play a similar role in all eukaryotic TrpRS) [Arakaki 2010]
Subunits in Giardia intestinalis: tetramer ((alpha2)2 homotetramer, crystal structure analysis, the N-terminus forms a 16-residue a-helix, structure modelling, overview. The typical class I aminoacyl-tRNA synthetase contains an N-terminal extension, residues 1-64, a Rossman-fold catalytic domain, residues 65-324, 415-429, and an anticodon recognition domain, residues 325-414) [Arakaki 2010]
Crystal structure in Giardia intestinalis: purified TrpRS, grown at room temperature by vapor equilibration from sitting drops containing 0.002 ml of protein solution containing 11 mg/ml protein, 500 mM NaCl, 20 mM HEPES, 2 mM BME, 5% glycerol, 0.025% NaAzide, pH 7.5, mixed with 0.001 ml of crystallization buffer containing 2.7 M ammonium sulfate, 5 mM DTT, 0.1 M citric acid, pH 5.2, X-ray diffraction structure determination and analysis at 2.1 A resolution [Arakaki 2010]
Names used in Giardia intestinalis: the enzyme belongs to the class I aminoacyl-tRNA synthetases [Arakaki 2010]; TrpRS [Arakaki 2010]; Tryptophanyl-tRNA synthetase [Arakaki 2010]

Protein in Saccharomyces cerevisiae: gene trpS [Zhou 2010b]
Natural substrates and products in Saccharomyces cerevisiae: ATP + L-tryptophan + tRNATrp -> AMP + diphosphate + L-tryptophyl-tRNATrp [Zhou 2010b]
Substrates and products in Saccharomyces cerevisiae: ATP + L-tryptophan + tRNATrp -> AMP + diphosphate + L-tryptophyl-tRNATrp (Trp and AMP binding structures, overview) [Zhou 2010b]
Cofactors in Saccharomyces cerevisiae: ATP [Zhou 2010b]
Metals and ions in Saccharomyces cerevisiae: Mg2+ (required) [Zhou 2010b]
Function in Saccharomyces cerevisiae: physiological function (specific activation of amino acids by aminoacyl-tRNA synthetases is essential for maintaining translational fidelity) [Zhou 2010b]
Subunits in Saccharomyces cerevisiae: structure molecular modeling and dynamics simulation, overview [Zhou 2010b]
Crystal structure in Saccharomyces cerevisiae: purified recombinant His-tagged TrpRS in apo form and in complexes with AMP, Trp, or TrpNH2O, the complexes contain a sulfate ion bound at the active site which mimics the alpha- or beta-phosphate group of ATP during tryptophan activation, hanging drop vapor diffusion method, 20°C, 15 mg/ml protein in 20 mM Tris-HCl, pH 8.0, 2 mM MgCl2, 5 mM 2-mercaptoethanol, and 1 mM PMSF, mixed with crystallization solutions, containing 0.1 M HEPES, pH 5.9, and 2.2 M (NH4)2SO4, with 0.0005 ml of 20 mM Trp or TrpNH2O for the Trp or TrpNH2O complexes, or with 100 mM ATP for the AMP complex, 2 days to 1 week, X-ray diffraction structure determination and analysis at 2.1-3.1 A resolution, modelling [Zhou 2010b]
Cloning in Saccharomyces cerevisiae: gene trpRS, expression of His-tagged TrpRS in Escherichia coli strain BL21(DE3) [Zhou 2010b]
Purification in Saccharomyces cerevisiae: recombinant His-tagged TrpRS from Escherichia coli strain BL21(DE3) by nickel affinity chromatography [Zhou 2010b]
Names used in Saccharomyces cerevisiae: TrpRS [Zhou 2010b]; Tryptophanyl-tRNA synthetase [Zhou 2010b]

Protein in Ovis aries: studied in [Kisselev 1993]; W5NVE5 [Al-Gubory 2015]
Substrates and products in Ovis aries: ATP + L-tryptophan + tRNATrp -> AMP + diphosphate + L-tryptophan-tRNATrp [Kisselev 1993]
Function in Ovis aries: physiological function (regulation of endometrial tryptophanyl tRNA synthetase protein expression by the implanting and post-implanting conceptus,t the conceptus-derived signals favourably influences uterine environment for implantation through regulation of WARS expression in ovine caruncular endometrium) [Al-Gubory 2015]
Expression in Ovis aries: regulation of enzyme expression in uterine endometrium, caruncular endometrial tissues, in ewes, overview [Al-Gubory 2015]
Source tissue in Ovis aries: quantitative real-time PCR expression analysis [Al-Gubory 2015]; uterine endometrium (caruncular endometrial tissues of unilaterally pregnant ewes at implantation (day 16) and post-implantation (day 20) periods. WARS protein expression increased in caruncular tissues of the gravid uterine horns compared with the non-gravid uterine horns on days 16 and 20 of pregnancy. On day 16 of pregnancy, there are no differences in WARS mRNA expression between the gravid and non-gravid uterine horns but expression of the gene is higher in the gravid uterine horns when compared with the non-gravid uterine horns on day 20 of pregnancy) [Al-Gubory 2015]; uterus [Al-Gubory 2015]
Cloning in Ovis aries: gene WARS, quantitative real-time PCR expression analysis [Al-Gubory 2015]
Names used in Ovis aries: tryptophanyl tRNA synthetase [Al-Gubory 2015]; WARS [Al-Gubory 2015]

Protein in Entamoeba histolytica: EHI_110420 (C4LU94), C4LUB5, EHI_020240 (C4M7U9) (EHI_110420 (C4LU94): TrpRS homologue 1; the Entamoeba histolytica genome contains three sequences that appear to be TrpRS homologues; C4LUB5: TrpRS homologue 3; the Entamoeba histolytica genome contains three sequences that appear to be TrpRS homologues; EHI_020240 (C4M7U9): TrpRS homologue 2; the Entamoeba histolytica genome contains three sequences that appear to be TrpRS homologues) [Merritt 2011]
Substrates and products in Entamoeba histolytica: the homologue with defective active site is not capable of charging tRNA [Merritt 2011]
Function in Entamoeba histolytica: one of the TrpRS gene homologues has lost the active site motifs characteristic of the class I aminoacyl-tRNA synthetase catalytic domain while retaining the conserved features of a fully formed tRNATrp recognition domain [Merritt 2011]
Localisation in Entamoeba histolytica: cytosol [Merritt 2011]
Subunits in Entamoeba histolytica: amino acid sequence and structure comparisons of Entamoeba histolytica, Trypanosoma brucei, and Cryptosporidium parvum, overview [Merritt 2011]
pH optimum in Entamoeba histolytica: 7 (assay at) [Merritt 2011]
Temperature optimum in Entamoeba histolytica: 22 °C (assay at room temperature) [Merritt 2011]
Crystal structure in Entamoeba histolytica: cytosolic isoform, sitting drop vapor diffusion at room temperature, 0.0001 ml of 13.2 mg/ml protein in 0.5 M NaCl, 25 mM HEPES, pH 7.5, 5% glycerol, and 0.025% Na-azide is mixed with 0.0002 ml of reservoir solution containing 0.2 M Na-citrate, and 20% w/v PEG 3350, X-ray diffraction structure determination and analysis at 2.8 A resolution [Merritt 2011]
Names used in Entamoeba histolytica: TrpRS is a class I aminoacyl-tRNA synthetase characterized by a Rossmann-fold catalytic domain whose active site is recognizable by the presence of two conserved sequence motifs with consensus sequences HIGH and KMSKS [Merritt 2011]; TrpRS [Merritt 2011]; Tryptophanyl-tRNA synthetase [Merritt 2011]

Protein in Pyrococcus horikoshii: trpS (O59584) [Dong 2010, Dong 2009]
Natural substrates and products in Pyrococcus horikoshii: ATP + L-tryptophan + tRNATrp -> AMP + diphosphate + L-tryptophyl-tRNATrp [Dong 2010]
Cofactors in Pyrococcus horikoshii: ATP [Dong 2010]
Crystal structure in Pyrococcus horikoshii: the structure of tryptophanyl-tRNA synthetase in complex with tryptophanyl-5' AMP is solved at 3.0 A resolution [Dong 2010]; hanging drop vapor diffusion method, crystal structure of the enzyme in complex with tryptophanyl-5' AMP at 3.0 A resolution [Dong 2009]
Cloning in Pyrococcus horikoshii: the trpS1 gene is inserted into the vector pET28a for expression in Escherichia coli BL21DE3 cells [Dong 2010]; expression in Escherichia coli [Dong 2009]
Purification in Pyrococcus horikoshii: on a Ni-affinity column [Dong 2010]
Names used in Pyrococcus horikoshii: TrpRS [Dong 2010, Dong 2009]; Tryptophanyl-tRNA synthetase [Dong 2010, Dong 2009]

Protein in Deinococcus radiodurans: trpS2 (Q9RVD6) [Buddha 2005]; studied in [Buddha 2004]
Natural substrates and products in Deinococcus radiodurans: tryptophanyl tRNA synthetase II interacts with nitric oxide synthetase and increases activity of nitric oxide synthetase [Buddha 2004]
Crystal structure in Deinococcus radiodurans: crystal structure of drTrpRS II without ligands and in complex with ATP, hanging drop vapor diffusion method at 25°C [Buddha 2005]
Cloning in Deinococcus radiodurans: expression in Escherichia coli BL21(DE3) [Buddha 2004]
Purification in Deinococcus radiodurans: recombinant enzyme [Buddha 2004]
Names used in Deinococcus radiodurans: drTrpRS II [Buddha 2005]; tryptophanyl-tRNA synthetase II [Buddha 2005]; TrpRS II [Buddha 2004]

Protein in Streptomyces griseus: trpS2 (B1VQY7) [Vecchione 2009]
Natural substrates and products in Streptomyces griseus: ATP + L-tryptophan + tRNATrp -> AMP + diphosphate + L-tryptophyl-tRNATrp [Vecchione 2009]
Cofactors in Streptomyces griseus: ATP [Vecchione 2009]
Inhibitors (-) in Streptomyces griseus: indolmycin, a potential antibacterial drug, completely inhibits bacterial tryptophanyl-tRNA synthetases, identifying indolmycin resistance genes leads to the discovery of a gene encoding an indolmycin-resistant isoform of tryptophanyl-tRNA synthetase [Vecchione 2009]
Application in Streptomyces griseus: medicine (as producers of nearly half of the 10000 known antibiotics, Streptomyces bacteria have been particularly important in drug discovery and are a major source of drug resistance genes) [Vecchione 2009]
Names used in Streptomyces griseus: TrpRS2 [Vecchione 2009]; Tryptophanyl-tRNA synthetase [Vecchione 2009]

Protein in Ruminantia: studied in [Kisselev 1993]
Natural substrates and products in Ruminantia: ATP + L-tryptophan + tRNATrp -> ? [Kisselev 1993]; probably the enzyme fulfills some unknown function(s) important for digestion [Kisselev 1993]
Substrates and products in Ruminantia: ATP + L-tryptophan + tRNATrp -> AMP + diphosphate + L-tryptophan-tRNATrp [Kisselev 1993]
Source tissue in Ruminantia: pancreas [Kisselev 1993]

Protein in Streptomyces avermitilis: trpS2 (Q82HU1) [Vecchione 2010]
Variants in Streptomyces avermitilis: targeted deletions and missense point mutations within the trpRS1 leader deregulate transcription [Vecchione 2010]
Cloning in Streptomyces avermitilis: gene trpRS1 orthologue SAV4725, DNA and amino acid sequence determination and analysis, mapping of the SAV4725 transcription start site, overview. The full-length transcript is detected only in Streptomyces avermitilis cultures that are treated with indolmycin, 5'-RACE analysis reveals that the SAV4725 transcript has a leader that is 156 nucleotides in length and highly homologous to the trpRS1 leader of Streptomyces coelicolor [Vecchione 2010]
Names used in Streptomyces avermitilis: TrpRS1 [Vecchione 2010]; Tryptophanyl-tRNA synthetase [Vecchione 2010]

Protein in Rattus norvegicus: studied in [Kisselev 1993, Werner 1976]
Substrates and products in Rattus norvegicus: ATP + L-tryptophan + tRNATrp -> AMP + diphosphate + L-tryptophan-tRNATrp [Kisselev 1993, Werner 1976]
Inhibitors (-) in Rattus norvegicus: indolmycin (liver enzyme is affected much less) [Werner 1976]
Source tissue in Rattus norvegicus: liver [Kisselev 1993, Werner 1976]

Protein in Aggregatibacter actinomycetemcomitans: Q3YBV1 [Rajendran 2008]
Cloning in Aggregatibacter actinomycetemcomitans: expressed in Escherichia coli [Rajendran 2008]
Names used in Aggregatibacter actinomycetemcomitans: Trp-RS [Rajendran 2008]; trytophanyl-tRNA synthetase [Rajendran 2008]

Protein in Mammalia: studied in [Kisselev 1993]
Substrates and products in Mammalia: ATP + L-tryptophan + tRNATrp -> AMP + diphosphate + L-tryptophan-tRNATrp [Kisselev 1993]
Metals and ions in Mammalia: Zn2+ (required) [Kisselev 1993]

Protein in Mus musculus BALB/c: Balb/c mice [Paley 2007]
Natural substrates and products in Mus musculus BALB/c: ATP + L-tryptophan + tRNATrp -> AMP + diphosphate + L-tryptophanyl-tRNATrp [Paley 2007]; tryptamine induces tryptophanyl-tRNA synthetase-mediated neurodegeneration with neurofibrillary tangles in mouse models, the dietary supplementation with tryptophan as a tryptamine competitor may not counteract the deleterious influence of tryptamine, overview [Paley 2007]

Protein in Aeropyrum pernix / Aeropyrum pernix DSM 11879: trpS (Q9Y924) [Tsuchiya W 2004]
Natural substrates and products in Aeropyrum pernix / Aeropyrum pernix DSM 11879: ATP + L-tryptophan + tRNATrp -> AMP + diphosphate + L-tryptophyl-tRNATrp [Tsuchiya W 2004]
Substrates and products in Aeropyrum pernix / Aeropyrum pernix DSM 11879: ATP + L-tryptophan + tRNATrp -> AMP + diphosphate + L-tryptophyl-tRNATrp (the anticodon nucleotides C34, C35 and A36, discriminator base A73, G1-C72 and G2-C71 base pairs of acceptor stem are base-specifically recognized by the tryptophanyl-tRNA synthetase) [Tsuchiya W 2004]

Protein in Haloarcula marismortui: studied in [Goldgur 1994]
Subunits in Haloarcula marismortui: More aggregation of aminoacyl-tRNA synthetases into a multienzyme complex [Goldgur 1994]

Protein in Oryctolagus cuniculus / Primates / Rodentia: studied in [Kisselev 1993]
Substrates and products in Oryctolagus cuniculus / Primates / Rodentia: ATP + L-tryptophan + tRNATrp -> AMP + diphosphate + L-tryptophan-tRNATrp [Kisselev 1993]

Protein in Mus musculus C57BL/6: Wars1 (P32921) [Ahn 2016]
Natural substrates and products in Mus musculus C57BL/6: ATP + L-tryptophan + tRNATrp -> AMP + diphosphate + L-tryptophyl-tRNATrp [Ahn 2016]

References:
[Goldgur 1994] Goldgur, Y.; Safro, M. Aminoacyl-tRNA synthetases from Haloarcula marismortui: an evidence for a multienzyme complex in a procaryotic system (1994), Biochem. Mol. Biol. Int., 32, 1075-1083.
[Kisselev 1993] Kisselev, L.L. Mammalian tryptophanyl-tRNA synthetases (1993), Biochimie, 75, 1027-1039.
[Werner 1976] Werner, R.G.; Thorpe, L.F.; Reuter, W.; Nierhaus, K.H. Indolmycin inhibits prokaryotic tryptophanyl-tRNA ligase (1976), Eur. J. Biochem., 68, 1-3.
[Brown 2002] Brown, M.J.; Carter, P.S.; Fenwick, A.S.; Fosberry, A.P.; Hamprecht, D.W.; Hibbs, M.J.; Jarvest, R.L.; Mensah, L.; Milner, P.H.; O'Hanlon, P.J.; Pope, A.J.; Richardson, C.M.; West, A.; Witty, D.R. The antimicrobial natural product chuangxinmycin and some synthetic analogues are potent and selective inhibitors of bacterial tryptophanyl tRNA synthetase (2002), Bioorg. Med. Chem. Lett., 12, 3171-3174.
[Zuniga 2002] Zuniga, R.; Salazar, J.; Canales, M.; Orellana, O. A dispensable peptide from Acidithiobacillus ferrooxidans tryptophanyl-tRNA synthetase affects tRNA binding (2002), FEBS Lett., 532, 387-390.
[Seshaiah 1999] Seshaiah, P.; Andrew, D.J. WRS-85D: A tryptophanyl-tRNA synthetase expressed to high levels in the developing Drosophila salivary gland (1999), Mol. Biol. Cell, 10, 1595-1608.
[Buddha 2005] Buddha, M.R.; Crane, B.R. Structures of tryptophanyl-tRNA synthetase II from Deinococcus radiodurans bound to ATP and tryptophan. Insight into subunit cooperativity and domain motions linked to catalysis (2005), J. Biol. Chem., 280, 31965-31973.
[Buddha 2004] Buddha, M.R.; Keery, K.M.; Crane, B.R. An unusual tryptophanyl tRNA synthetase interacts with nitric oxide synthase in Deinococcus radiodurans (2004), Proc. Natl. Acad. Sci. USA, 101, 15881-15886.
[Paley 2007] Paley, E.L.; Denisova, G.; Sokolova, O.; Posternak, N.; Wang, X.; Brownell, A.L. Tryptamine induces tryptophanyl-tRNA synthetase-mediated neurodegeneration with neurofibrillary tangles in human cell and mouse models (2007), Neuromolecular Med., 9, 55-82.
[Rajendran 2008] Rajendran, N.; Rajnarayanan, R.V.; Demuth, D.R. Molecular phylogenetic analysis of tryptophanyl-tRNA synthetase of Actinobacillus actinomycetemcomitans (2008), Z. Naturforsch. C, 63, 418-428.
[Vecchione 2009] Vecchione, J.J.; Sello, J.K. A novel tryptophanyl-tRNA synthetase gene confers high-level resistance to indolmycin (2009), Antimicrob. Agents Chemother., 53, 3972-3980.
[Dong 2010] Dong, X.; Zhou, M.; Zhong, C.; Yang, B.; Shen, N.; Ding, J. Crystal structure of Pyrococcus horikoshii tryptophanyl-tRNA synthetase and structure-based phylogenetic analysis suggest an archaeal origin of tryptophanyl-tRNA synthetase (2010), Nucleic Acids Res., 38, 1401-1412.
[Vecchione 2010] Vecchione, J.J.; Sello, J.K. Regulation of an auxiliary, antibiotic-resistant tryptophanyl-tRNA synthetase gene via ribosome-mediated transcriptional attenuation (2010), J. Bacteriol., 192, 3565-3573.
[Arakaki 2010] Arakaki, T.L.; Carter, M.; Napuli, A.J.; Verlinde, C.L.; Fan, E.; Zucker, F.; Buckner, F.S.; Van Voorhis, W.C.; Hol, W.G.; Merritt, E.A. The structure of tryptophanyl-tRNA synthetase from Giardia lamblia reveals divergence from eukaryotic homologs (2010), J. Struct. Biol., 171, 238-243.
[Merritt 2011] Merritt, E.A.; Arakaki, T.L.; Gillespie, R.; Napuli, A.J.; Kim, J.E.; Buckner, F.S.; Van Voorhis, W.C.; Verlinde, C.L.; Fan, E.; Zucker, F.; Hol, W.G. Crystal structures of three protozoan homologs of tryptophanyl-tRNA synthetase (2011), Mol. Biochem. Parasitol., 177, 20-28.
[Zhou 2010b] Zhou, M.; Dong, X.; Shen, N.; Zhong, C.; Ding, J. Crystal structures of Saccharomyces cerevisiae tryptophanyl-tRNA synthetase: new insights into the mechanism of tryptophan activation and implications for anti-fungal drug design (2010), Nucleic Acids Res., 38, 3399-3413.
[Koh 2013] Koh, C.Y.; Kim, J.E.; Napoli, A.J.; Verlinde, C.L.; Fan, E.; Buckner, F.S.; Van Voorhis, W.C.; Hol, W.G. Crystal structures of Plasmodium falciparum cytosolic tryptophanyl-tRNA synthetase and its potential as a target for structure-guided drug design (2013), Mol. Biochem. Parasitol., 189, 26-32.
[Tsuchiya W 2004] Tsuchiya W, Umehara T, Kuno A, Hasegawa T. Determination of tryptophan tRNA recognition sites for tryptophanyl-tRNA synthetase from hyperthermophilic archaeon, Aeropyrum pernix K1 (2004), Nucleic Acids Symp. Ser., 2004, 185-186.
[Khan 2013] Khan, S.; Garg, A.; Sharma, A.; Camacho, N.; Picchioni, D.; Saint-Leger, A.; Ribas de Pouplana, L.; Yogavel, M.; Sharma, A. An appended domain results in an unusual architecture for malaria parasite tryptophanyl-tRNA synthetase (2013), PLoS ONE, 8, e66224.
[Al-Gubory 2015] Al-Gubory, K.H.; Arianmanesh, M.; Garrel, C.; Fowler, P.A. The conceptus regulates tryptophanyl-tRNA synthetase and superoxide dismutase 2 in the sheep caruncular endometrium during early pregnancy (2015), Int. J. Biochem. Cell Biol., 60, 112-118 .
[Ahn 2016] Ahn, Y.H.; Park, S.; Choi, J.J.; Park, B.K.; Rhee, K.H.; Kang, E.; Ahn, S.; Lee, C.H.; Lee, J.S.; Inn, K.S.; Cho, M.L.; Park, S.H.; Park, K.; Park, H.J.; Lee, J.H.; Park, J.W.; Kwon, N.H.; Shim, H.; Han, B.W.; Kim, P.; Lee, J.Y.; Jeon, Y.; Huh, J.W.; Jin, M.; Kim, S. Secreted tryptophanyl-tRNA synthetase as a primary defence system against infection (2016), Nat. Microbiol., 2, 16191 .
[Dong 2009] Dong, X.; Zhou, M.; Zhong, C.; Yang, B.; Shen, N.; Ding, J. Crystal structure of Pyrococcus horikoshii tryptophanyl-tRNA synthetase and structure-based phylogenetic analysis suggest an archaeal origin of tryptophanyl-tRNA synthetase (2009), Nucleic Acids Res., 38, 1401-1412 .
[Nakamoto 2016] Nakamoto, T.; Miyanokoshi, M.; Tanaka, T.; Wakasugi, K. Identification of a residue crucial for the angiostatic activity of human mini tryptophanyl-tRNA synthetase by focusing on its molecular evolution (2016), Sci. Rep., 6, 24750 .